Pathway figure: Recognition of Candida species is mediated by Toll-like receptors (TLRs), C-type lectin receptors (CLRs) and nucleotide-binding oligomerization domain (NOD) receptors
Paper: Immune Response in Bacterial and Candida Sepsis. Patricia Patricio, et al. Eur J Microbiol Immunol (Bp). 2019 Dec 25;9(4):105-113. PMC6945997, F3
Automatic matches of the figure's words to Homo sapiens gene names (unchecked): NOD2, NLRP3, CARD9, RAF1, BCL10, MALT1, TH, IL1B

Caption: Recognition of Candida species is mediated by Toll-like receptors (TLRs), C-type lectin receptors (CLRs) and nucleotide-binding oligomerization domain (NOD) receptors. Both TLR4/TLR2 can induce production of proinflammatory signals and cytokines through the MyD88-dependent NF-κ B pathway. However, TLR3-mediated recognition is carried out through activation of the IRF3 transcription factor. The CLR receptors, such as dectin-1, dectin-2, dectin-3, and Mincle, stimulate the release of inflammatory cytokines by activating T cell lineage-specific tyrosine kinase (Syk) and downstream complex (CARD9-Bcl10-MALT1). Dectin-1 promotes maturation of inflammasome, so as to induce production of cytokines. DC-specific intracellular adhesion molecule-grabbing non-integrin (DC-SIGN) receptor can induce TH cell responses through Raf1 activation. In addition, NLRP3 stimulates reactive oxygen species (ROS) production through an Erk dependent pathway, and NOD2 receptor activates inflammasome by affecting maturation of IL-1β via caspase-1
